Ptges, prostaglandin E synthase (Rattus norvegicus)

Lipid-related gene in the LIPID MAPS Proteome Database (LMP012669). Gene ID 59103. UniProt Q9JHF3.

Synonyms: Pges;
Alternate names: prostaglandin E synthase;
Map Location: 3p12
Summary: catalyzes the conversion of PGH(2) to PGE(2) in prostaglandin biosynthesis [RGD, Feb 2006]
KEGG pathways: Arachidonic acid metabolism; Metabolic pathways
Reactome pathways: Arachidonic acid metabolism; Metabolism; Metabolism of lipids and lipoproteins; Synthesis of Prostaglandins (PG) and Thromboxanes (TX)
GO function: glutathione binding (IEA); prostaglandin-E synthase activity (IDA)
GO process: acute inflammatory response (IEP); chronic inflammatory response (IEP); negative regulation of cell proliferation (IEA); prostaglandin biosynthetic process (IDA); response to calcium ion (IEP); response to cytokine (IEP); response to lipopolysaccharide (IEP); response to organic cyclic compound (IEP); response to retinoic acid (IEP)
GO component: integral component of membrane (IEA); intracellular membrane-bounded organelle (IDA); nuclear envelope lumen (IEA); perinuclear region of cytoplasm (IDA)
Domains: Membrane associated eicosanoid/glutathione metabolism-like domain; Membrane-associated, eicosanoid/glutathione metabolism (MAPEG) protein